MNXR119261: 3-oxolaurate decarboxylase

Reaction: 3-oxopalmitic acid (MNXM117602) = CO2 (MNXM13) + 2-Pentadecanone (MNXM35407)
Mass and charge balanced.
EC numbers: 4.1.1.56 (3-oxolaurate decarboxylase)

The same reaction in each source database:
- MetaCyc RXN-15283: 3-oxo-palmitate + H+ => 2-pentadecanone + CO2
- ModelSEED rxn41223: H+ + 3-keto palmitic acid = CO2 + 2-pentadecanone
